Acute toxicity profiling of medicinal herb Ardisia elliptica leaf extract by conventional evaluations and proton nuclear magnetic resonance (NMR) metabolomics
Acute toxicity profiling of medicinal herb Ardisia elliptica leaf extract by conventional evaluations and proton nuclear magnetic resonance (NMR) metabolomics. Pei Lou Wong, et al. J Tradit Complement Med. 2024 Jul;14(4). PMC11259702, F7

The schematic diagram of the suggested metabolic pathway for the urine collected from both female and male rats
